PREPL (prolyl endopeptidase-like)
Signalling relations curated in SPIKE. Organism: Homo sapiens.

Interacts with: COIL (IP) [PMID 16713569]